NEK1: innate immunity interactions
Curated in InnateDB. Organism: Homo sapiens.

- ATRX physically interacts with NEK1 (physical interaction). two hybrid, PMID 14690447
- CTNNAL1 physically interacts with NEK1 (physical interaction). two hybrid, PMID 14690447
- FEZ1 physically interacts with NEK1 (physical interaction). two hybrid, PMID 14690447; pull down, PMID 14690447
- FEZ2 physically interacts with NEK1 (physical interaction). two hybrid, PMID 14690447; pull down, PMID 14690447
- KIF3A physically interacts with NEK1 (physical interaction). two hybrid, PMID 14690447
- NEK1 physically interacts with ZNF615 (physical interaction). two hybrid, PMID 14690447
- PPP2R5D interacts with NEK1 (physical association). two hybrid, PMID 14690447
- TP53BP1 interacts with NEK1 (physical association). two hybrid, PMID 14690447
- TSC2 physically interacts with NEK1 (physical interaction). two hybrid, PMID 14690447
- YWHAH physically interacts with NEK1 (physical interaction). two hybrid, PMID 14690447